Reaction: Benzaldehyde + Cyanide <-> (R)-Mandelonitrile (SABIO-RK)

Eriobotrya japonica: (R)-mandelonitrile lyase (EC 4.1.2.10), B7VF77. Source: Purification and characterization of a novel (R)-hydroxynitrile lyase from Eriobotrya japonica (Loquat) (PMID 18540101).
  Cyanide + Benzaldehyde => (R)-Mandelonitrile; tissue seed; cofactor FAD; rate law Michaelis-Menten; pH 4; concentration(Cyanide) 0.111 M, kcat/Km(Benzaldehyde) 1.48e+05 M^-1 s^-1, Km(Benzaldehyde) 0.0115 M, concentration(Benzaldehyde) 0.044 M, kcat 1700 s^-1